3-hydroxyacyl-[acyl-carrier-protein] dehydratase
KEGG ortholog K02372
Symbol: fabZ
EC: 4.2.1.59

[Reactions catalysed]
* (3R)-3-Hydroxybutanoyl-[acyl-carrier protein] <=> But-2-enoyl-[acyl-carrier protein] + H2O (R04428)
* (3R)-3-Hydroxydecanoyl-[acyl-carrier protein] <=> trans-Dec-2-enoyl-[acp] + H2O (R04535)
* (3R)-3-Hydroxyoctanoyl-[acyl-carrier protein] <=> trans-Oct-2-enoyl-[acp] + H2O (R04537)
* (3R)-3-Hydroxypalmitoyl-[acyl-carrier protein] <=> trans-Hexadec-2-enoyl-[acp] + H2O (R04544)
* (3R)-3-Hydroxytetradecanoyl-[acyl-carrier protein] <=> trans-Tetradec-2-enoyl-[acp] + H2O (R04568)
* (3R)-3-Hydroxyhexanoyl-[acyl-carrier protein] <=> trans-Hex-2-enoyl-[acp] + H2O (R04954)
* (3R)-3-Hydroxydodecanoyl-[acyl-carrier protein] <=> trans-Dodec-2-enoyl-[acp] + H2O (R04965)
* (3R)-3-Hydroxyoctadecanoyl-[acyl-carrier protein] <=> (2E)-Octadecenoyl-[acp] + H2O (R07764)
* 3-Hydroxyglutaryl-[acp] methyl ester <=> Enoylglutaryl-[acp] methyl ester + H2O (R10117)
* 3-Hydroxypimeloyl-[acp] methyl ester <=> Enoylpimeloyl-[acp] methyl ester + H2O (R10121)
* (3R)-3-Hydroxyacyl-[acyl-carrier protein] <=> trans-2,3-Dehydroacyl-[acyl-carrier protein] + H2O (R10208)

[Pathways]
* Fatty acid biosynthesis (map00061)
* Biotin metabolism (map00780)
* Metabolic pathways (map01100)
* Fatty acid metabolism (map01212)
* Biosynthesis of cofactors (map01240)

[Modules]
* Fatty acid biosynthesis, elongation (M00083)
* Pimeloyl-ACP biosynthesis, BioC-BioH pathway, malonyl-ACP => pimeloyl-ACP (M00572)

[Functional classification]
* KEGG Orthology (KO) > Brite Hierarchies > Protein families: metabolism > Lipid biosynthesis proteins
* Enzymes > 4. Lyases > 4.2  Carbon-oxygen lyases > 4.2.1  Hydro-lyases > 4.2.1.59  3-hydroxyacyl-[acyl-carrier-protein] dehydratase
* Lipid biosynthesis proteins > Fatty acid synthase > Component type

[Genes in model organisms]
* Arabidopsis thaliana (thale cress): AT2G22230, AT5G10160
* Escherichia coli K-12 MG1655: fabZ
* Bacillus subtilis subsp. subtilis 168: fabZ
* Oryza sativa japonica (Japanese rice): 4338898, 4344973
* Pseudomonas aeruginosa PAO1: fabZ
* Synechocystis sp. PCC 6803: fabZ

[Cross-references]
* COG: COG0764
* GO: 0019171

[References]
* Mohan S et al. An Escherichia coli gene (FabZ) encoding (3R)-hydroxymyristoyl acyl carrier protein dehydrase. Relation to fabA and suppression of mutations in lipid A biosynthesis. J Biol Chem 269:32896-903 (1994) PMID:7806516
* Heath RJ and Rock CO. Roles of the FabA and FabZ beta-hydroxyacyl-acyl carrier protein dehydratases in Escherichia coli fatty acid biosynthesis. J Biol Chem 271:27795-801 (1996) PMID:8910376
